Organism: Homo sapiens
Source: OmniPath curated lncRNA targets

Targets, direction not stated (1):
- FMR1 (fragile X messenger ribonucleoprotein 1): LncRNADisease; PMID 19239885

lncRNA: BCYRN1P2 (brain cytoplasmic RNA 1, pseudogene 2)
